# ctpB

Organism: Bacillus subtilis 168
Source: DBTBS 4.1

Genes
Genes Synonyms Direction Genome position Function COG ID
yvjB ctpB - 3621386..3622828

 

Operon evidence: downstream gene is on the opposite strand
Reference:

Promoters

Binding factor Regulation Location Absolute position Binding seq.(cis-element) Experimental evidence
SigE Promoter ND ND ND Pan Q, et al. (2003): RG DB, gfp assay
SigG Promoter -39:+14 3623827..3623879 GATTACATGAAATCTCCATCCTTTACATATACTATCTCTAGGTTTTGGTAAAG Wang S, et al. (2006): AR, Race-PCR

Terminator

Terminator sequence Absolute position Position from stop codon Free energy [kcal/mol] Downstream of
TGTCAATTAAAGGAGATGGTATTTCATCTCCTGTTTCTTTGTGCTTAA
          >>>>>>>>>    <<<<<<<<<
3622334..3622355
-969..-948
-14.7
yvjB
